Respective balance between Gi- and Gs-dependent signalling pathways and their roles in the modification of FcARI-mediated mast cell degranulation
G Protein-coupled receptors and the modification of FcεRI-mediated mast cell activation. Hye Sun Kuehn, et al. Immunol Lett. ;113(2):59-69. PMC2094129, Fig 2

The respective balance between Gi- and Gs-dependent signalling pathways and their roles in the modification of FcαRI-mediated mast cell degranulation. For clarity, many of the intermediary steps in the FcαRI-dependent signalling pathway have been omitted. For further details concerning this pathway and the pathways regulating cytokine production and eicosanoid release, the readers are referred to the text and references [, ]. FcαRI aggregation leads to the phospholipase Cγ (PLCγ)-mediated production of diaclglycerol (DAG) and inositol trisphosphate (IP3) which respectively activate protein kinase C (PKC) and mobilize calcium from intracellular stores, essential signals for degranulation. Phosphoinositide 3-kinase (PI3K), primarily the p110δ subunit, contributes to a maintained calcium signal partly through the Bruton’s tyrosine kinase (Btk)-dependent enhancement of PLCγ activation. Gi-coupled receptors impact these events positively by downregulating the production of cyclic adenosine monophosphate (cAMP) which is a negative signal for mast cell activation and by promoting the activation of PI3Kγ and PLCβ. In contrast Gs-coupled receptors impact FcεRI-mediated mast cell activation by enhancing the production of cAMP which, via activation of protein kinase A (PKA), inhibits mast cell activation by an, as yet, unknown mechanism. S1P2 and P2Y which are coupled to Gq-to induce calcium flux and result in degranulation (not shown in this figure). The green lines and positive symbols designate activating signalling pathways and the red lines and -symbols represent inhibiting signalling pathways.

Text mining of the figure suggests these Homo sapiens genes: LPA, BTK, LYN, SYK, FYN
